Dihydrotestosterone
Organism: Mus musculus

Receptors in cell-cell communication lists:
Ar (Androgen receptor): listed by MEBOCOST; metabolite nuclear receptor
Glp1r (Glucagon-like peptide 1 receptor): listed by MEBOCOST; metabolite receptor; PMID 31669915